Curated chemical-gene interactions, Comparative Toxicogenomics Database
Organism: Oryctolagus cuniculus

Interactions in context:
- the compound inhibits the reaction [CYP2B4 protein results in increased metabolism of Benzene] (PMID 6305935)
- the compound inhibits the reaction [[CYP2B4 protein results in increased metabolism of Benzene] which results in increased abundance of Phenol] (PMID 6305935)

Compound: Dimethyl Sulfoxide (MeSH D004121)
